MNXR146547: threonine--tRNA ligase

Reaction: diphosphate + AMP + L-Threonyl-tRNA(Thr) = L-threonine + ATP + a tRNAThr
Not balanced or not checked.
Compounds:
- diphosphate (MNXM11; chebi:33019), HO7P2, charge -3, SMILES [H]OP(=O)([O-])OP(=O)([O-])[O-]
- AMP (MNXM728294; chebi:456215), C10H12N5O7P, charge -2, SMILES NC1=NC=NC2=C1N=CN2[C@@H]1O[C@H](COP(=O)([O-])[O-])[C@@H](O)[C@H]1O
- L-Threonyl-tRNA(Thr) (MNXM741235; sabiorkM:3804), C19H32NO18P2*3, charge 0, SMILES [*]C1OC(COP(=O)(O)OC2C(COP(=O)(O)OC3C(CO)OC([*])C3O)OC([*])C2O)C(OC(=O)C(N)C(C)O)C1O
- L-threonine (MNXM142; chebi:57926), C4H9NO3, charge 0, SMILES C[C@@H](O)[C@H]([NH3+])C(=O)[O-]
- ATP (MNXM3; chebi:30616), C10H12N5O13P3, charge -4, SMILES NC1=NC=NC2=C1N=CN2[C@@H]1O[C@H](COP(=O)([O-])OP(=O)([O-])OP(=O)([O-])[O-])[C@@H](O)[C@H]1O
- a tRNAThr (MNXM90883; metacycM:THR-tRNAs), C28H34N11O21P3*, charge -3, SMILES [*]OP(=O)([O-])OC[C@H]1O[C@@H](N2C=CC(N)=NC2=O)[C@H](O)[C@@H]1OP(=O)([O-])OC[C@H]1O[C@@H](N2C=CC(N)=NC2=O)[C@H](O)[C@@H]1OP(=O)([O-])OC[C@H]1O[C@@H](N2C=NC3=C(N)N=CN=C32)[C@H](O)[C@@H]1O
EC numbers: 6.1.1.3 (threonine--tRNA ligase)

The same reaction in each source database:
- SABIO-RK 391: ATP + L-Threonine + tRNA(Thr) = Diphosphate + AMP + L-Threonyl-tRNA(Thr)
